Dgka (diacylglycerol kinase, alpha)
Mus musculus, PhosphoSitePlus regulatory sites

Protein type: EC 2.7.1.107; Kinase, lipid; Lipid Metabolism - glycerolipid; Lipid Metabolism - glycerophospholipid; Motility/polarity/chemotaxis
UniProt: O88673

Modified sites with a known effect (1):
- Y336 phosphorylation: ILPPCSIyPSVLVSG | function: intracellular localization | note: translocates to the plasma membrane after stimulation of endogenous T cell receptor (TCR) with anti-CD3/C28 | PMID 17911109
